MNXR174910: oligopeptide-transporting ATPase

Reaction: nostocyclopeptide A3 (MNXM1108414) [side 1] + H(+) (MNXM1) [side 1] + ADP (MNXM40333) [side 1] + phosphate (MNXM9) [side 1] = nostocyclopeptide A3 (MNXM1108414) [side 2] + ATP (MNXM3) [side 1] + H2O (WATER) [side 1]
Mass and charge balanced. Transport between compartments.
Compounds:
- nostocyclopeptide A3 (MNXM1108414; metacycM:CPD-10374), C41H56N8O9, charge 0, SMILES CC[C@H](C)[C@@H]1NC(=O)[C@@H](CCC(N)=O)NC(=O)CNC(=O)[C@H](CC2=CC=C(O)C=C2)/N=C\[C@H](CC2=CC=C(C)C=C2)NC(=O)[C@@H]2C[C@H](C)CN2C(=O)[C@H](CO)NC1=O
- H(+) (MNXM1; mnx:PROTON), H, charge 1, SMILES [H+]
- ADP (MNXM40333; chebi:456216), C10H12N5O10P2, charge -3, SMILES NC1=NC=NC2=C1N=CN2[C@@H]1O[C@H](COP(=O)([O-])OP(=O)([O-])[O-])[C@@H](O)[C@H]1O
- phosphate (MNXM9; chebi:43474), HO4P, charge -2, SMILES [H]OP(=O)([O-])[O-]
- ATP (MNXM3; chebi:30616), C10H12N5O13P3, charge -4, SMILES NC1=NC=NC2=C1N=CN2[C@@H]1O[C@H](COP(=O)([O-])OP(=O)([O-])OP(=O)([O-])[O-])[C@@H](O)[C@H]1O
- H2O (WATER; mnx:WATER), H2O, charge 0, SMILES [H]O[H]
EC numbers: 3.6.3.23 (Transferred entry: 7.4.2.6)

The same reaction in each source database:
- ModelSEED rxn18597 (oligopeptide-transporting ATPase; 3.6.3.23-RXN.ce.metaexp.CPD-10374_CPD-10374; ATP phosphohydrolase (oligopeptide-importing); oligopeptide permease): H2O [inside] + ATP [inside] + Nostocyclopeptide A3 [outside] = ADP [inside] + Phosphate [inside] + H+ [inside] + Nostocyclopeptide A3 [inside]
